MNXR108784: 3-O-methylgallate:oxygen 4,5-oxidoreductase (decyclizing)

Reaction: 2-oxo-2H-pyran-4,6-dicarboxylate + H(+) + methanol = 3-O-methylgallate + O2
Mass and charge balanced.
Compounds:
- 2-oxo-2H-pyran-4,6-dicarboxylate (MNXM1211; chebi:58304), C7H2O6, charge -2, SMILES O=C1C=C(C(=O)[O-])C=C(C(=O)[O-])O1
- H(+) (MNXM1; mnx:PROTON), H, charge 1, SMILES [H+]
- methanol (MNXM729799; chebi:17790), CH4O, charge 0, SMILES [H]OC([H])([H])[H]
- 3-O-methylgallate (MNXM2329; chebi:19950), C8H7O5, charge -1, SMILES COC1=CC(C(=O)[O-])=CC(O)=C1O
- O2 (MNXM735438; chebi:15379), O2, charge 0, SMILES O=O
EC numbers: 1.13.11; 1.13.11.-; 1.13.11.8 (protocatechuate 4,5-dioxygenase)

The same reaction in each source database:
- KEGG R04280 (3-O-methylgallate:oxygen 4,5-oxidoreductase (decyclizing)): 3-O-Methylgallate + Oxygen <=> 2-Pyrone-4,6-dicarboxylate + Methanol
- MetaCyc METHYLGALLATE-RXN (3-O-methylgallate 4,5-dioxygenase): 3-O-methylgallate + dioxygen => H+ + 2-pyrone-4,6-dicarboxylate + methanol
- Rhea 31127: 3-O-methylgallate + O2 = 2-oxo-2H-pyran-4,6-dicarboxylate + methanol + H(+)
- ModelSEED rxn02983 (3-O-Methylgallate:oxygen 4,5-oxidoreductase (decyclizing); 3-O-methylgallate 4,5-dioxygenase; 3-O-methylgallate:oxygen 4,5-oxidoreductase (decyclizing); R04280): O2 + 3-O-Methylgallate = H+ + Methanol + 2-Pyrone-4,6-dicarboxylate
